EC 1.14.20.3: (5R)-carbapenem-3-carboxylate synthase (BRENDA)
Synonyms: CarC
BRENDA pathways: (5R)-carbapenem carboxylate biosynthesis
MetaCyc pathways: (5R)-carbapenem carboxylate biosynthesis

Sleeman, M.C.; Smith, P.; Kellam, B.; Chhabra, S.R.; Bycroft, B.W.; Schofield, C.J. Biosynthesis of carbapenem antibiotics: new carbapenam substrates for carbapenem synthase (CarC) (2004), Chembiochem, 5, 879-882.
Organisms: Pectobacterium carotovorum
Natural substrates and products: (3S,5S)-carbapenam-3-carboxylate + 2-oxoglutarate + O2 -> (5R)-carbapen-2-em-3-carboxylate + succinate + CO2 + H2O
Substrates and products: (3R,5R)-carbapenam-3-carboxylate + 2-oxoglutarate + O2 -> (5R)-carbapen-2-em-3-carboxylate + succinate + CO2 + H2O (activity in presence of ascorbate is 22% compared to the activity with the natural substrate (3S,5S)-carbapenam-3-carboxylate, activity in absence of ascorbate is 86% compared to the activity with the natural substrate (3S,5S)-carbapenam-3-carboxylate in presence of ascorbate); (3R,5S)-carbapenam-3-carboxylate + 2-oxoglutarate + O2 -> (5R)-carbapen-2-em-3-carboxylate + succinate + CO2 + H2O (activity in presence of ascorbate is less than 2% compared to the activity with the natural substrate (3S,5S)-carbapenam, activity in absence of ascorbate is 40% compared to the activity with the natural substrate (3S,5S)-carbapenam in presence of ascorbate); (3S,5R)-carbapenam-3-carboxylate + 2-oxoglutarate + O2 -> (5R)-carbapen-2-em-3-carboxylate + succinate + CO2 + H2O (activity in presence of ascorbate is 76% compared to the activity with the natural substrate (3S,5S)-carbapenam-3-carboxylate, activity in absence of ascorbate is 7% compared to the activity with the natural substrate (3S,5S)-carbapenam-3-carboxylate in presence of ascorbate); (3S,5S)-carbapenam-3-carboxylate + 2-oxoglutarate + O2 -> (5R)-carbapen-2-em-3-carboxylate + succinate + CO2 + H2O (natural substrate. Activity with in absence of ascorbate is 2% compared to the activity in presence of ascorbate)
Metals and ions: Fe2+ (required for activity)
Activators (+): ascorbate (activity with the natural substrate (3S,5S)-carbapenam-3-carboxylate in absence of ascorbate is 2% compared to the activity in presence of ascorbate. Ascorbate does not stimulate turnover of the (3S,5R)- or (3R,5R)-stereoisomers)
pH optimum: 7.6 (assay at)
Temperature optimum: 23 °C (assay at)
Names used: CarC

Stapon, A.; Li, R.; Townsend, C.A. Synthesis of (3S,5R)-carbapenam-3-carboxylic acid and its role in carbapenem biosynthesis and the stereoinversion problem (2003), J. Am. Chem. Soc., 125, 15746-15747.
Organisms: Pectobacterium carotovorum
Reaction and mechanism: (3S,5S)-carbapenam-3-carboxylate + 2-oxoglutarate + O2 = (5R)-carbapen-2-em-3-carboxylate + succinate + CO2 + H2O (the contrathermodynamic epimerization of (3S,5S)-carbapenam-3-carboxylate to (3S,5R)-carbapenam-3-carboxylate is coupled at least to the binding of 2-oxoglutarate and it is probably coupled to the reduction of molecular oxygen and proceeds by way of radical abstraction at C-5. The presumed Fe(IV)=O species formed in these processes is required to drive the subsequent desaturation process)
Substrates and products: (3S,5S)-carbapenam-3-carboxylate + 2-oxoglutarate + O2 -> (5R)-carbapen-2-em-3-carboxylate + succinate + CO2 + H2O (the contrathermodynamic epimerization of (3S,5S)-carbapenam-3-carboxylate to (3S,5R)-carbapenam-3-carboxylate is coupled at least to the binding of 2-oxoglutarate and it is probably coupled to the reduction of molecular oxygen and proceeds by way of radical abstraction at C-5. The presumed Fe(IV)=O species formed in these processes is required to drive the subsequent desaturation process)
Names used: CarC

Stapon, A.; Li, R.; Townsend, C.A. Carbapenem biosynthesis: confirmation of stereochemical assignments and the role of CarC in the ring stereoinversion process from L-proline (2003), J. Am. Chem. Soc., 125, 8486-8493.
Organisms: Pectobacterium carotovorum
Natural substrates and products: (3S,5S)-carbapen-2-am-3-carboxylate + 2-oxoglutarate + O2 -> (5R)-carbapen-2-em-3-carboxylate + succinate + CO2 + H2O (the enzyme is involved in the biosynthesis of (5R)-carbapen-2-em-3-carboxylic acid the simplest structurally among the naturally occurring carbapenem beta-lactam antibiotics)
Substrates and products: (3S,5S)-carbapen-2-am-3-carboxylate + 2-oxoglutarate + O2 -> (5R)-carbapen-2-em-3-carboxylate + succinate + CO2 + H2O
Cloning: expression in Escherichia coli
Names used: CarC

Topf, M.; Sandala, G.M.; Smith, D.M.; Schofield, C.J.; Easton, C.J.; Radom, L. The unusual bifunctional catalysis of epimerization and desaturation by carbapenem synthase (2004), J. Am. Chem. Soc., 126, 9932-9933.
Organisms: Pectobacterium carotovorum
Reaction and mechanism: (3S,5S)-carbapenam-3-carboxylate + 2-oxoglutarate + O2 = (5R)-carbapen-2-em-3-carboxylate + succinate + CO2 + H2O (mechanism)
Substrates and products: (3S,5S)-carbapenam-3-carboxylate + 2-oxoglutarate + O2 -> (5R)-carbapen-2-em-3-carboxylate + succinate + CO2 + H2O
Names used: CarC

Clifton, I.J.; Doan, L.X.; Sleeman, M.C.; Topf, M.; Suzuki, H.; Wilmouth, R.C.; Schofield, C.J. Crystal structure of carbapenem synthase (CarC) (2003), J. Biol. Chem., 278, 20843-20850.
Organisms: Pectobacterium carotovorum
Protein: carC (Q9XB59)
Subunits: hexamer (CarC crystallizes as a hexamer comprised of two trimers. Predominant form of CarC in solution is also hexameric with low levels of monomeric and trimeric forms also being observed)
Molecular weight: 200000 Da (gel filtration)
Crystal structure: hanging-drop vapor diffusion method. Crystal structures of CarC complexed with Fe(II) and 2-oxoglutarate reveal it to be hexameric (space group C2221), consistent with solution studies. CarC monomers contain a double-stranded beta-helix core that supports ligands binding a single Fe(II) to which 2-oxoglutarate complexes in a bi-dentate manner. A structure is obtained with L-N-acetylproline acting as a substrate analogue. Quantum mechanical/molecular mechanical modeling studies with stereoisomers of carbapenams and carbapenems are used to investigate substrate binding
Cloning: expression in Escherichia coli BL21
Names used: CarC

Borowski, T.; Broclawik, E.; Schofield, C.J.; Siegbahn, P.E. Epimerization and desaturation by carbapenem synthase (CarC). A hybrid DFT study (2006), J. Comput. Chem., 27, 740-748.
Organisms: Pectobacterium carotovorum
Reaction and mechanism: (3S,5S)-carbapenam-3-carboxylate + 2-oxoglutarate + O2 = (5R)-carbapen-2-em-3-carboxylate + succinate + CO2 + H2O (a mechanism for CarC-catalyzed coupled epimerization and desaturation reactions is proposed)
Names used: CarC

McGowan, S.J.; Sebaihia, M.; Porter, L.E.; Stewart, G.S.; Williams, P.; Bycroft, B.W.; Salmond, G.P. Analysis of bacterial carbapenem antibiotic production genes reveals a novel beta-lactam biosynthesis pathway (1996), Mol. Microbiol., 22, 415-426.
Organisms: Pectobacterium carotovorum
Cloning: expression in Escherichia coli

Ma, G.; Zhu, W.; Su, H.; Cheng, N.; Liu, Y. Uncoupled epimerization and desaturation by carbapenem synthase mechanistic insights from QM/MM studies (2015), ACS Catal., 5, 5556-5566 .
Organisms: Streptomyces cattleya
Substrates and products: (3S,5S)-carbapenam-3-carboxylate + 2-oxoglutarate + O2 -> (5R)-carbapen-2-em-3-carboxylate + succinate + CO2 + H2O (quantum mechanics/molecular mechanics calculations uncover the reaction mechanism of CarC. The dioxygen binding site on metal is analyzed and it is identified that the Fe(IV)-oxo species has two potential orientations with the oxo group trans to either His101 or His251. The former is energetically unstable, which can rapidly isomerize into the latter by rotation of the oxo group. Arg279 plays important roles in regulating the dioxygen binding and assisting the isomerization of Fe(IV)-oxo species. The calculation results clearly support the stepwise C5-epimerization and C2/3-desaturation processes, involving two complete oxidative cycles. The epimerization process converts (3S,5S)-carbapenam to the initial product (3S,5R)-carbapenam, undergoing H5 atom abstraction by Fe(IV)-O species, inversion of the C5-radical, and reconstitution of the inverted C5-H bond by Tyr165. In the desaturation process, (3S,5R)-carbapenam rebinds the CarC active site with a new orientation different from what (3S,5S)-carbapenam does in the epimerization. In addition, the desaturation across C2-C3 occurs without involving any active site residue other than the Fe(IV)-O center. Whereas Tyr165 is not involved in the desaturation reaction, it plays a key role in binding (3S,5R)-carbapenam. (3S,5R)-Carbapenam is a substrate superior to its epimer (3S,5S)-carbapenam for CarC to produce (5R)-carbapenem by efficient desaturation. In addition, the substrate hydroxylations compete with the target epimerization and desaturation reaction)
Metals and ions: Fe2+ (iron(II) oxygenase)
Function: metabolism (the enzyme catalyzes the last step of the simple carbapenem biosynthesis)
Names used: carbapenem synthase; CarC

Chang, W.; Guo, Y.; Wang, C.; Butch, S.; Rosenzweig, A.; Boal, A.; Krebs, C.; Bollinger Jr., J. Mechanism of the C5 stereoinversion reaction in the biosynthesis of carbapenem antibiotics (2014), Science, 343, 1140-1144 .
Organisms: Pectobacterium carotovorum subsp. carotovorum
Protein: carC (Q9XB59)
Metals and ions: Fe2+ Fe(II)-dependent oxygenase. An Fe(IV)-oxo intermediate abstracts the hydrogen (H*) from C5, and tyrosine 165, a residue not visualized in the published structures of CarC lacking bound substrate, donates H* to the opposite face of the resultant radical. The reaction oxidizes the Fe(II) cofactor to Fe(III), limiting wild-type CarC to one turnover, but substitution of the H-donating tyrosine disables stereoinversion and confers to CarC the capacity for catalytic substrate oxidation
Crystal structure: structure of CarC/Fe(II)/2-oxoglutarate complex
Names used: CarC